lncRNA: lincRNA-p21 (tumor protein p53 pathway corepressor 1)
Species: Homo sapiens
Database: OmniPath curated lncRNA targets

Targets, direction not stated (2):
- CTNNBIP1 (catenin beta interacting protein 1): ncRDeathDB; PMID 24573322
- PMAIP1 (phorbol-12-myristate-13-acetate-induced protein 1): ncRDeathDB; PMID 24573322
